Interferon_Production
Type: phenotype
Organism: Homo sapiens
Identifier: SIGNOR-PH16

Curated causal relations that act on it:
1. IRF3 (Interferon regulatory factor 3) up-regulates Interferon_Production (phenotype) (indirect).
  Evidence (PMID 20610653; Mus musculus, MEF cell): Type 1 IFNs are induced in a cell type-specific manner through Toll-like receptor and RIG-I-like receptor pathways, both of which activate interferon regulatory factors (IRFs) and nuclear factor _B (NF-_B) transcription factors.
2. NfKb-p65/p50 (complex: NFKB1, RELA) up-regulates Interferon_Production (phenotype) (indirect).
  Evidence (PMID 20610653; Mus musculus, MEF cell): Type 1 IFNs are induced in a cell type-specific manner through Toll-like receptor and RIG-I-like receptor pathways, both of which activate interferon regulatory factors (IRFs) and nuclear factor _B (NF-_B) transcription factors.
3. TLR4 (Toll-like receptor 4) up-regulates Interferon_Production (phenotype) (indirect).
  Evidence (PMID 20596954; Homo sapiens): Regulation of toll-like receptor signaling in the innate immunity.
4. TLRs (protein family: TLR4, TLR3, TLR5, TLR2, TLR1, TLR10, TLR9, TLR8, TLR7, TLR6) up-regulates Interferon_Production (phenotype) (indirect).
  Evidence (PMID 20404851; Homo sapiens): TLR signaling pathways can be largely classified as either MyD88-dependent pathways, which drive the induction of inflammatory cytokines, or TRIF-dependent pathways, which are responsible for the induction of type I interferon as well as inflammatory cytokines3.